Relations of Homo sapiens RNF4 in PhosphoSitePlus, through Pathway Commons

RNF4 has its phosphorylation controlled by CDK2 [PMID 21712546, 23749302, 25948581].